Reaction: MocA-M2 + PaoD <-> Enzyme-ligand complex (SABIO-RK)

Escherichia coli: molybdenum cofactor cytidylyltransferase (EC 2.7.7.76), mocA (Q46810), paoD (P77183). Source: Molybdopterin dinucleotide biosynthesis in Escherichia coli: identification of amino acid residues of molybdopterin dinucleotide transferases that determine specificity for binding of guanine or cytosine nucleotides (PMID 21081498).
  MocA-M2 + PaoD => Enzyme-ligand complex